MNXR153880: L 2 hydroxycaproate transport

Reaction: PMF (MNXM01) [side 1] + L 2 hydroxyisocaproate (MNXM1091707) [side 1] = PMF (MNXM01) [side 2] + L 2 hydroxyisocaproate (MNXM1091707) [side 2]
Mass and charge balanced. Transport between compartments.
Compounds:
- PMF (MNXM01; mnx:PMF), H, charge 1, SMILES [H+]
- L 2 hydroxyisocaproate (MNXM1091707; biggM:2hxic__L)

The same reaction in each source database:
- BiGG 2HXICt (L 2 hydroxycaproate transport): H+ [extracellular] + L 2 hydroxyisocaproate [extracellular] = H+ [cytosol] + L 2 hydroxyisocaproate [cytosol]
